Pathway figure: BCMA signaling pathway
Paper: BCMA-targeted immunotherapy for multiple myeloma. Bo Yu, et al. J Hematol Oncol. 2020;13:125. PMC7499842, F2
Automatic matches of the figure's words to Homo sapiens gene names (unchecked): TNFSF13B, TNFRSF13B, TNFRSF17, TNFRSF13C, NFKB1, NFKB2, REL, RELA, RELB

Caption: BCMA signaling pathway. BCMA has two agonist ligands: a proliferation-inducing ligand (APRIL) and B cell activating factor (BAFF), which are mainly secreted by the bone marrow (BM) stromal cells, osteoclasts, and macrophages in a paracrine manner in the BM. APRIL exhibits a much higher binding affinity to BCMA than BAFF, and it also binds to TACI, while BAFF endorses more selectivity to BAFF-R. Multiple growth and survival signaling cascades are subsequently activated in the multiple myeloma (MM) cells, most frequently through NF-κβ, leading to upregulation of anti-apoptotic proteins and production of cell adhesion molecules, angiogenesis factors, and immunosuppressive molecules. These lead to increased survival of MM cells. Membrane BCMA can be cleaved by γ-secretase and released to the plasma as soluble BCMA (sBCMA). sBCMA can bind to APRIL and BAFF, which may interfere with the activation of BCMA signaling pathways
